Little elongation complex, ELL variant
Organism: Homo sapiens
Complex Portal accession: CPX-2712

Regulates the initiation and elongation of RNA polymerase II transcribed genes encoding small nuclear RNAs (snRNAs). Recruited by Mediator complex (CPX-3227) subunit MED26 (O95402) to regulate transcription termination at replication-dependent histone and snRNA genes and 3′-processing of mRNAs encoding replication-dependent histones and snRNA precursors into mature, non-polyadenylated transcripts.

Gene Ontology: transcription elongation factor complex (GO:0008023); positive regulation of snRNA transcription by RNA polymerase II (GO:1905382)

Components:
ELL (RNA polymerase II elongation factor ELL, UniProt P55199)
ICE2 (Little elongation complex subunit 2, UniProt Q659A1)
ZC3H8 (Zinc finger CCCH domain-containing protein 8, UniProt Q8N5P1)
ICE1 (Little elongation complex subunit 1, UniProt Q9Y2F5)

Reactome: R-HSA-6807410
Evidence: biological system reconstruction evidence based on inference from background scientific knowledge used in manual assertion (ECO:0005547)
References: PMID 32102997, PMID 25575120, PMID 23932780